# 4alpha-methylzymosterol,ferrocytochrome-b5:oxygen oxidoreductase (hydroxylating)
KEGG reaction R12403

## Equation
4alpha-Methylzymosterol + 6 Ferrocytochrome b5 + 3 Oxygen + 6 H+ <=> 4alpha-Carboxy-5alpha-cholesta-8,24-dien-3beta-ol + 6 Ferricytochrome b5 + 4 H2O

## Compounds
  H2O (C00001, H2O)
  Oxygen (C00007, O2)
  H+ (C00080, H)
  Ferricytochrome b5 (C00996)
  Ferrocytochrome b5 (C00999)
  4alpha-Methylzymosterol (C05103, C28H46O)
  4alpha-Carboxy-5alpha-cholesta-8,24-dien-3beta-ol (C22112, C28H44O3)

## Substrate-product pairs
  4alpha-Methylzymosterol / 4alpha-Carboxy-5alpha-cholesta-8,24-dien-3beta-ol (RC03537)

## Pathways
  Steroid biosynthesis (map00100)
  Metabolic pathways (map01100)
  Biosynthesis of secondary metabolites (map01110)

## Modules
  Cholesterol biosynthesis, FPP => cholesterol (M00101)
  Ergocalciferol biosynthesis, FPP => ergosterol/ergocalciferol (M00102)

## Enzymes
  1.14.13.73 Transferred to (EC 1.14.18.9)

## Orthologs
  methylsterol monooxygenase (MESO1, ERG25, K07750): human FAXDC2, MSMO1; budding yeast ERG25

## Comment
  three-step reaction
